1,2-dibromo-4-(1,2-dibromoethyl)cyclohexane
Phalacrocorax auritus, Comparative Toxicogenomics Database, MeSH C517232

1,2-dibromo-4-(1,2-dibromoethyl)cyclohexane results in decreased expression of mRNA:
- CYP1A4, CYP3A7, IGF1, PDK4, UGT1A1 (PMID 26894911)

Effects on cell and tissue processes:
- 1,2-dibromo-4-(1,2-dibromoethyl)cyclohexane results in decreased cell population proliferation, in Embryo, Nonmammalian, Hepatocytes, Cells, Cultured (PMID 26894911)
